Curated chemical-gene interactions, Comparative Toxicogenomics Database
Organism: Homo sapiens

The compound results in increased phosphorylation of protein:
- ATM, CDC25C, CDK1, CHEK2 (PMID 28216618)

The compound results in decreased expression of mRNA:
- FGF2, KDR, MMP2, VEGFA (PMID 28525947)

The compound results in increased expression of protein:
- CDKN1A, TP53 (PMID 28216618)

The compound results in increased expression of mRNA:
- CDKN1A (PMID 28216618)

The compound binds to protein:
- KDR (PMID 28525947)

Interactions in context:
- the compound results in decreased expression of and results in decreased secretion of FGF2 protein (PMID 28525947)
- the compound results in decreased expression of and results in decreased secretion of VEGFA protein (PMID 28525947)

Effects on cell and tissue processes:
- BRCA1 affects the reaction [[[[the compound analog results in increased DNA alkylation] which results in decreased regulation of nucleotide-excision repair] which results in increased regulation of cell cycle] which results in increased cell death], in Lung, Cell Line, Tumor (PMID 30283085)
- BRCA1 affects the reaction [the compound results in increased cell death], in Brain, Cell Line, Tumor (PMID 32709853)
- BRCA1 affects the reaction [the compound results in increased cell death], in Prostate, Cell Line, Tumor (PMID 32709853)
- Camptothecin promotes the reaction [the compound results in increased cell death], in Brain, Cell Line, Tumor (PMID 32709853)
- Camptothecin promotes the reaction [the compound results in increased cell death], in Prostate, Cell Line, Tumor (PMID 32709853)
- Camptothecin promotes the reaction [the compound results in increased cell death], in Lung, Cell Line, Tumor (PMID 32709853)
- [[[the compound analog results in increased DNA alkylation] which results in decreased regulation of nucleotide-excision repair] which results in increased regulation of cell cycle] which results in increased cell death, in Lung, Cell Line, Tumor (PMID 30283085)
- the compound results in increased cell death, in Brain, Cell Line, Tumor (PMID 32709853)
- the compound results in increased cell death, in Prostate, Cell Line, Tumor (PMID 32709853)
- the compound results in increased cell death, in Lung, Cell Line, Tumor (PMID 32709853)
- Etoposide promotes the reaction [the compound results in increased cell death], in Brain, Cell Line, Tumor (PMID 32709853)
- Etoposide promotes the reaction [the compound results in increased cell death], in Prostate, Cell Line, Tumor (PMID 32709853)
- Etoposide promotes the reaction [the compound results in increased cell death], in Lung, Cell Line, Tumor (PMID 32709853)
- Irinotecan promotes the reaction [the compound results in increased cell death], in Brain, Cell Line, Tumor (PMID 32709853)
- Irinotecan promotes the reaction [the compound results in increased cell death], in Prostate, Cell Line, Tumor (PMID 32709853)
- Irinotecan promotes the reaction [the compound results in increased cell death], in Lung, Cell Line, Tumor (PMID 32709853)
- the compound results in increased negative regulation of cell migration, in Human Umbilical Vein Endothelial Cells (PMID 28525947)
- the compound results in increased negative regulation of cell migration, in Brain, Cell Line, Tumor (PMID 28525947)
- the compound results in increased negative regulation of cell population proliferation, in Human Umbilical Vein Endothelial Cells (PMID 28525947)
- the compound results in increased negative regulation of cell population proliferation, in Brain, Cell Line, Tumor (PMID 28216618, 28525947)
- the compound results in increased negative regulation of epithelial tube formation, in Human Umbilical Vein Endothelial Cells (PMID 28525947)
- the compound results in increased positive regulation of signal transduction by p53 class mediator, in Brain, Cell Line, Tumor (PMID 28216618)
- the compound results in increased regulation of cell cycle, in Brain, Cell Line, Tumor (PMID 28216618)

Compound: Dianhydrogalactitol (MeSH D003961)
